MNXR188139: Glycine C-acetyltransferase

Reaction: acetyl-CoA + glycine = (2S)-2-amino-3-oxobutanoate + CoA
Mass and charge balanced.
EC numbers: 2.3.1.29 (glycine C-acetyltransferase); 2.3.1.37 (5-aminolevulinate synthase)

The same reaction in each source database:
- BiGG GLYAT (Glycine C-acetyltransferase): L-2-Amino-3-oxobutanoate + Coenzyme A = Acetyl-CoA + Glycine
- BiGG GLYATm (Glycine C-acetyltransferase): Coenzyme A + L-2-Amino-3-oxobutanoate = Acetyl-CoA + Glycine
- BiGG GLYATx (Acetyl-CoA:glycine C-acetyltransferase): Coenzyme A + H+ + L-2-Amino-3-oxobutanoate = Acetyl-CoA + Glycine
- KEGG R00371 (acetyl-CoA:glycine C-acetyltransferase): Acetyl-CoA + Glycine <=> CoA + L-2-Amino-3-oxobutanoic acid
- MetaCyc AKBLIG-RXN: glycine + acetyl-CoA <=> L-2-amino-3-oxobutanoate + coenzyme A
- Rhea 20736: glycine + acetyl-CoA = (2S)-2-amino-3-oxobutanoate + CoA
- SABIO-RK 837: Glycine + Acetyl-CoA = Coenzyme A + 2-Amino-acetoacetate
- SABIO-RK 838: Glycine + Acetyl-CoA = Coenzyme A + L-2-Amino-3-oxobutanoate
- ModelSEED rxn00273 (Acetyl-CoA:glycine C-acetyltransferase; rbs_30): Acetyl-CoA + Glycine = CoA + 2-Amino-acetoacetate
- ModelSEED rxn00274 (Acetyl-CoA:glycine C-acetyltransferase; 2-amino-3-ketobutyrate CoA ligase; 2-amino-3-ketobutyrate coenzyme A ligase; 2-amino-3-ketobutyrate-CoA ligase; AKB ligase; KBL; R00371; acetyl-CoA:glycine C-acetyltransferase; aminoacetone synthase; aminoacetone synthetase; glycine C-acetyltransferase; glycine C-acetyltransferase (irreversible); glycine acetyltransferase): Acetyl-CoA + Glycine = CoA + L-2-Amino-acetoacetate
- ModelSEED rxn35211 (Acetyl-CoA:glycine C-acetyltransferase; 2-amino-3-ketobutyrate CoA ligase; 2-amino-3-ketobutyrate coenzyme A ligase; 2-amino-3-ketobutyrate-CoA ligase; AKB ligase; KBL; R_GLYATx; acetyl-CoA:glycine C-acetyltransferase; aminoacetone synthase; aminoacetone synthetase; glycine C-acetyltransferase; glycine C-acetyltransferase (irreversible); glycine acetyltransferase): Acetyl-CoA + Glycine = CoA + L-2-Amino-acetoacetate
- VMH GLYAT: Acetyl-CoA + Glycine => Coenzyme A + L-2-amino-3-oxobutanoic acid
- VMH GLYATi: Acetyl-CoA + Glycine => Coenzyme A + L-2-amino-3-oxobutanoic acid
- VMH GLYATm: Acetyl-CoA + Glycine => Coenzyme A + L-2-amino-3-oxobutanoic acid
